Pathway: gluconeogenesis
Organism: Acidovorax sp. (strain JS42)

Class: Carbohydrate biosynthesis

Member: Fructose-1,6-bisphosphatase class 1, gene fbp (Ajs_2760), UniProt A1W9H6, EC 3.1.3.11
  beta-D-fructose 1,6-bisphosphate + H2O = beta-D-fructose 6-phosphate + phosphate [RHEA:11064]
  Cofactors: Mg(2+)
  Location: Cytoplasm
  Evidence for the pathway: by sequence model
